Organism: Homo sapiens

Ligands in cell-cell communication lists:
1. NRTN (Neurturin): listed by Baccin 2019 (via LIANA), CellTalkDB, Cellinker (via LIANA), ConnectomeDB2025, EMBRACE (via LIANA), HPMR (via LIANA), LRdb, NicheNet v1, NicheNet v2, OmniPath ligrecextra, Qiao 2014, Ramilowski 2015, connectomeDB2020, iTALK; secreted ligand; literature supported; stimulation; PMID 9182803, 10829012, 9883723, 9407096, 11544105, 9192898, 29414779, 31392261, 31535977
2. GDNF (Glial cell line-derived neurotrophic factor): listed by Baccin 2019 (via LIANA), CellTalkDB, Cellinker (via LIANA), ConnectomeDB2025, LRdb, NicheNet v1, NicheNet v2, OmniPath ligrecextra, Qiao 2014, Ramilowski 2015, connectomeDB2020, iTALK; secreted ligand; literature supported; stimulation; PMID 9182803, 9407096, 10829012, 9192898
3. ARTN (Artemin): listed by CellTalkDB, Cellinker (via LIANA), LIANA consensus, LRdb, NicheNet v1, NicheNet v2, OmniPath ligrecextra; predicted; PMID 32196115, 9883723
4. PSPN (Persephin): listed by CellTalkDB, LIANA consensus, LRdb, NicheNet v1, NicheNet v2, OmniPath ligrecextra; predicted; PMID 32196115
5. RET (Proto-oncogene tyrosine-protein kinase receptor Ret): listed by Cellinker (via LIANA), NicheNet v1, NicheNet v2; predicted
6. PIK3CB (Phosphatidylinositol 4,5-bisphosphate 3-kinase catalytic subunit beta isoform): listed by NicheNet v1; predicted
7. Polyethylene glycol: listed by MetaLinksDB; metabolite binding; score 735
8. Sulfate: listed by MetaLinksDB; metabolite binding; score 735
9. Sunitinib: listed by MetaLinksDB; metabolite inhibition; score 800

Receptor: GFRA2
Protein name: GDNF family receptor alpha-2